UDP-D-galacto-1,4-furanose (cpd02338) in ModelSEED biochemistry

formula C15H22N2O17P2, charge -2, mass 564.0; SMILES O=c1ccn([C@@H]2O[C@H](COP(=O)([O-])OP(=O)([O-])O[C@H]3O[C@@H]([C@H](O)CO)[C@H](O)[C@H]3O)[C@@H](O)[C@H]2O)c(=O)[nH]1; InChIKey ZQLQOXLUCGXKHS-SIAUPFDVSA-L

Synonyms: UDP-D-galactofuranose; UDP-Galf; UDP-alpha-D-galacto-1,4-furanose; UDP-alpha-D-galactofuranose; UDP-galactofuranose

KEGG C03733; MetaCyc UDP-D-GALACTO-14-FURANOSE; ChEBI 66915; BiGG udpgalfur

Formed in:
- UDP-galactose <=> UDP-D-galacto-1,4-furanose (rxn00358, EC 5.4.99.9)
- UDP + 1-6-Galactofuran => UDP-D-galacto-1,4-furanose + 1-5-Galactofuran (rxn21376, EC 2.4.1.-)
- UDP-D-galactopyranose <=> UDP-D-galacto-1,4-furanose (rxn40946, EC 5.4.99.9)
Consumed in:
- UDP-D-galacto-1,4-furanose + glucosyl-O-acetyl-rhamanosyl-N-acetylglucosamyl-undecaprenyl diphosphate <=> UDP + H+ + galactofuranosyl-glucosyl-O-acetyl-rhamanosyl-N-acetylglucosamyl-undecaprenyl diphosphate (rxn09027)
- H2O + 30 UDP-D-galacto-1,4-furanose + rhamanosyl-N-acetylglucosamyl-undecaprenyl diphosphate <=> 30 UDP + 30 H+ + galactofuranosyl(30)-rhamanosyl-N-acetylglucosamyl-undecaprenyl diphosphate (M tb) (rxn10687)
- UDP-D-galacto-1,4-furanose + Rha-GlcNAc-P-P-C50 <=> UDP + H+ + beta-D-Galf-Rha-GlcNAc-P-P-C50 (rxn21373, EC 2.4.1.-)
- UDP-D-galacto-1,4-furanose + beta-D-Galf-Rha-GlcNAc-P-P-C50 <=> UDP + H+ + beta-D-Galf-(1->5)-beta-D-Galf-Rha-GlcNAc-P-P-C50 (rxn21375, EC 2.4.1.-)
- UDP-D-galacto-1,4-furanose + 1-6-Galactofuran <=> UDP + H+ + 1-5-Galactofuran (rxn21392, EC 2.4.1.-)
- UDP-D-galacto-1,4-furanose + Glcp-alpha-octyl <=> UDP + H+ + Galf-beta-1,6-Glcp-alpha-octyl (rxn26143, EC 2.4.1.-)
- 2 UDP-D-galacto-1,4-furanose + Rha-GlcNAc-P-P-C50 <=> 2 UDP + 2 H+ + beta-D-Galf-(1->5)-beta-D-Galf-Rha-GlcNAc-P-P-C50 (rxn40972, EC 2.4.1.287)
- UDP-D-galacto-1,4-furanose + O-galactofuranose-Mannose2-Glycans <=> UDP + H+ + O-galactofuranose2-Mannose2-Glycans (rxn41026, EC 2.4.1.M27)
- 28 UDP-D-galacto-1,4-furanose + beta-D-Galf-(1->5)-beta-D-Galf-Rha-GlcNAc-P-P-C50 <=> 28 UDP + 28 H+ + (Galf)30-Rha-GlcNAc-P-P-C50 (rxn46297, EC 2.4.1.288)
- 28 UDP-D-galacto-1,4-furanose + beta-D-Galf-(1->5)-beta-D-Galf-Rha-GlcNAc-P-P-C50 => 28 UDP + 28 H+ + [beta-D-galactofuranosyl-(1->5)-beta-D-galactofuranosyl-(1->6)]14-beta-D-galactofuranosyl-(1->5)-beta-D-galactofuranosyl-(1->4)-alpha-L-rhamnopyranosyl-(1->3)-N-acetyl-alpha-D-glucosaminyl-diphospho-trans,octa-cis-decaprenol (rxn50277)
- UDP-D-galacto-1,4-furanose + alpha-D-Gal-(1->3)-beta-D-ManNAc-(1->6)-beta-D-Galf-(1->3)-alpha-D-GlcNAc-PP-Und <=> UDP + H+ + alpha-D-Galf-(1->4)-alpha-D-Gal-(1->3)-beta-D-ManNAc-(1->6)-beta-D-Galf-(1->3)-alpha-D-GlcNAc-PP-Und (rxn58278)
- UDP-D-galacto-1,4-furanose + alpha-D-Galactosyl-diphosphoundecaprenol <=> UDP + H+ + beta-D-Galf-(1->3)-alpha-D-Gal-PP-Und (rxn58575)
- Undecaprenyl diphospho N-acetyl-glucosamine + UDP-D-galacto-1,4-furanose <=> UDP + H+ + beta-D-Galf-(1->3)-alpha-D-GlcNAc-PP-undecaprenol (rxn58680)
- UDP-D-galacto-1,4-furanose + beta-D-GalNAc-(1->4)-alpha-L-Rha-(1->3)-alpha-D-GlcNAc-PP-undecaprenol <=> UDP + H+ + alpha-D-Galf-(1->4)-beta-D-GalNAc-(1->4)-alpha-L-Rha-(1->3)-GlcNAc-PP-undecaprenol (rxn60242)